A drug

Properties
* Formula: C25H32ClN5O2. HCl
* Exact mass: 505.2011
* Mol weight: 506.46

Efficacy
* Antidepressant

Diseases
* Major depressive disorder

Targets
* HTR2A
* HTR2C
* ADRA1

Pathways of the targets
* Neuroactive ligand-receptor interaction (hsa04080)
* Serotonergic synapse (hsa04726)

Name of this drug: Nefazodone hydrochloride (USP)
KEGG drug D00819
Also called: Serzone (TN)

Classification
* Anatomical Therapeutic Chemical (ATC) classification > N NERVOUS SYSTEM > N06 PSYCHOANALEPTICS > N06A ANTIDEPRESSANTS > N06AX Other antidepressants > N06AX06 Nefazodone
* USP drug classification > Antidepressants > SSRIs/SNRIs (Selective Serotonin Reuptake Inhibitors/Serotonin and Norepinephrine Reuptake Inhibitors) > Nefazodone
* Target-based classification of drugs > G Protein-coupled receptors > Rhodopsin family > Adrenaline > ADRA1
* Target-based classification of drugs > G Protein-coupled receptors > Rhodopsin family > Serotonin > HTR2A
* Target-based classification of drugs > G Protein-coupled receptors > Rhodopsin family > Serotonin > HTR2C
* Pharmacogenomic biomarkers [br08341.html] > Polymorphisms and mutations affecting drug response

Comment
* Phenylpiperazine derivative
* ATC code: N06AX06
* Chemical structure group: DG00953
* Product (DG00953): D00819<US>

Cross-references
* CAS: 82752-99-6
* PubChem: 7847884
* LigandBox: D00819
